Relations of Homo sapiens FDXACB1 in Comparative Toxicogenomics Database, through Pathway Commons

FDXACB1 is affected by N(alpha)-methyl-L-tryptophan [PMID 31054353]; aflatoxin B1 [PMID 27153756]; all-trans-retinoic acid [PMID 33167477]; benzo[a]pyrene [PMID 27901495]; calcitriol [PMID 16002434]; cisplatin [PMID 27392435, 27594783]; dioxygen [PMID 26516004]; ethyl methanesulfonate [PMID 23649840]; formaldehyde [PMID 23649840]; methyl methanesulfonate [PMID 23649840]; sodium arsenite [PMID 28595984]; sunitinib [PMID 31533062]; urethane [PMID 28818685]; valproic acid [PMID 28001369].